Pathway figure: MiRNAs in vascular development
Paper: Role of miRNAs in vascular development. Albert Sufianov, et al. Noncoding RNA Res. 2023 Mar;8(1):1-7. PMC9552023, F1

Caption: The regulation of the angiogenesis of the miR-126 through the signaling pathways. VEGF, vascular endothelial growth factor; PI3K, hosphoinositide 3-kinase pathway; MAPK, mitogen-activated protein kinase pathway; PI3KR2, phosphoinositide 3-kinase, regulatory subunit 2; SPRED1, Sprouty-related, EVH1 domain-containing 1.
